A KEGG ortholog group

## Functional classification
- KEGG Orthology (KO) > Brite Hierarchies > Protein families: signaling and cellular processes > Transporters
- Transporters > Major facilitator superfamily (MFS) > Drug transporters > Drug:H+ antiporter-1 (12 spanner) (DHA1) family

The ortholog described above: MFS transporter, DHA1 family, multidrug resistance protein
KEGG ortholog K23241
Symbol: mdtM

## Genes in model organisms
- Escherichia coli K-12 MG1655: mdtM

## Cross-references
- COG: COG2814
- TC: 2.A.1.2.52

## References
- Paul S et al. A single-component multidrug transporter of the major facilitator superfamily is part of a network that protects Escherichia coli from bile salt stress. Mol Microbiol 92:872-84 (2014) PMID:24684269
- Nishino K and Yamaguchi A. Analysis of a complete library of putative drug transporter genes in Escherichia coli. J Bacteriol 183:5803-12 (2001) PMID:11566977
